EIF2S3: innate immunity interactions
Curated in InnateDB. Organism: Homo sapiens.

RNF2 (RING1B) physically associates with EIF2S3 (physical association). anti bait coimmunoprecipitation, epithelial cell, prostate gland, PMID 24457600